MNXR135212: KETOGAL-DEHYDROXY-RXN.c

Reaction: 3-keto-beta-D-galactose + NADP(+) = beta-D-galactose + NADPH
Not balanced or not checked.
Compounds:
- 3-keto-beta-D-galactose (MNXM1103441; chebi:27453), C6H10O6, charge 0, SMILES O=C1[C@@H](O)[C@H](O)O[C@H](CO)[C@@H]1O
- NADP(+) (MNXM5; chebi:58349), C21H25N7O17P3, charge -3, SMILES NC(=O)C1=CC=C[N+]([C@@H]2O[C@H](COP(=O)([O-])OP(=O)([O-])OC[C@H]3O[C@@H](N4C=NC5=C4N=CN=C5N)[C@H](OP(=O)([O-])[O-])[C@@H]3O)[C@@H](O)[C@H]2O)=C1
- beta-D-galactose (MNXM112; chebi:27667), C6H12O6, charge 0, SMILES OC[C@H]1O[C@@H](O)[C@H](O)[C@@H](O)[C@H]1O
- NADPH (MNXM738702; chebi:57783), C21H26N7O17P3, charge -4, SMILES NC(=O)C1=CN([C@@H]2O[C@H](COP(=O)([O-])OP(=O)([O-])OC[C@H]3O[C@@H](N4C=NC5=C4N=CN=C5N)[C@H](OP(=O)([O-])[O-])[C@@H]3O)[C@@H](O)[C@H]2O)C=CC1
EC numbers: 1.1.1.-

The same reaction in each source database:
- ModelSEED rxn06315 (KETOGAL-DEHYDROXY-RXN.c): NADPH + beta D-Galactose = NADP + 3 H+ + 3-Keto-beta-D-galactose
